AT3G43570, GDSL esterase/lipase (Arabidopsis thaliana)
======================================================

Lipid-related gene in the LIPID MAPS Proteome Database (LMP010302). Gene ID 823453. UniProt Q9FYD3.

Alternate names: GDSL esterase/lipase
EC Number: 3.1.1.-
Similarity: Belongs to the 'GDSL' lipolytic enzyme family. {ECO:0000305}.
Subcellular Location: Secreted {ECO:0000305}.
BioCyc pathways: triacylglycerol degradation
GO function: lipase activity (IEA)
GO process: lipid catabolic process (IEA)
GO component: extracellular region (IEA)
Domains: Lipase, GDSL; Lipase, GDSL, active site